Curated chemical-gene interactions, Comparative Toxicogenomics Database
Organism: organism not stated

Interactions in context:
- the compound inhibits the reaction [(1R-(exo,exo))-3-(4-fluorophenyl)-8-methyl-8- azabicyclo(3.2.1)octane-2-carboxylic acid, methyl ester binds to SLC6A3 protein] (PMID 23933243)

Compound: 2,3,3',4',6-pentachlorobiphenyl (MeSH C032903)
